OR2A7: pathway-derived functional interactions
Reactome functional interaction network. Organism: Homo sapiens.

OR2A7 is acted on by [activation] REEP1.
OR2A7 is functionally linked, without direction, to [same complex, shared input] GNAL, GNB1, GNG13, RTP1, RTP2.